Organism: Homo sapiens

Regulation collected from pathway and interaction resources:
1. OBSCN (Obscurin) acts on [this gene product] [HINT, HPRD, IntAct, Lit-BM-17, PhosphoPoint, SPIKE; PMID 12527750, 12631729, 16962094, 22573887]
2. NFASC (Neurofascin) activates [this gene product] [CA1, Cui2007, HPRD, SIGNOR, Wang; PMID 7961622, 9804856]
3. TTN (Titin) acts on [this gene product] [HINT, HPRD, Lit-BM-17, PhosphoPoint; PMID 12444090, 16962094]
4. CHL1 (Neural cell adhesion molecule L1-like protein) activates [this gene product] [SIGNOR; PMID 7961622]
5. CREB1 (Cyclic AMP-responsive element-binding protein 1) activates [this gene product] [SPIKE; PMID 20864035]
6. CSNK1G1 (Casein kinase I isoform gamma-1) inhibits [this gene product] [CA1, Cui2007, Wang; PMID 2933395]
7. NRCAM (Neuronal cell adhesion molecule) activates [this gene product] [CA1, Cui2007, SIGNOR, Wang; PMID 7961622]
8. AR (Androgen receptor) regulates transcription of [this gene product] [HTRIdb; PMID 20610535]
9. E2F4 (Transcription factor E2F4) regulates transcription of [this gene product] [HTRIdb; PMID 17531812]
10. EGR1 (Early growth response protein 1) regulates transcription of [this gene product] [HOCOMOCO, PAZAR, DoRothEA confidence C; PMID 20690147]
11. FOXP3 (Forkhead box protein P3) regulates transcription of [this gene product] [HTRIdb; PMID 20554955]
12. MYB (Transcriptional activator Myb) induces transcription of [this gene product] [GOA; PMID 25857263]
13. MYOD1 (Myoblast determination protein 1) induces transcription of [this gene product] [Pavlidis2021, ReMap, DoRothEA confidence D; PMID 20142475]
14. NFE2 (Transcription factor NF-E2 45 kDa subunit) induces transcription of [this gene product] [ExTRI, NTNU.Curated, ReMap, DoRothEA confidence D; PMID 22968456]
15. SRF (Serum response factor) induces transcription of [this gene product] [Pavlidis2021; PMID 20142475]
16. TP73 (Tumor protein p73) regulates transcription of [this gene product] [HTRIdb; PMID 21245298]
17. ZNF263 (Zinc finger protein 263) regulates transcription of [this gene product] [PAZAR, ReMap, DoRothEA confidence B; PMID 19887448]
18. Binding partners, no direction known: CD44 [HPRD, KEGG; PMID 15051494, 7505012]; EPB42 [HINT, HPRD; PMID 35655099, 35835865, 2968981]; L1CAM [CA1, Cui2007, HPRD, Wang; PMID 12070130, 7961622, 11222639]; RHAG [HINT, HPRD, Lit-BM-17; PMID 12719424, 35835865]; SLC4A1 [BioGRID, HINT, HPRD; PMID 8227202, 35655099, 35835865, 6449514]; SPTA1 [BioGRID, HINT; PMID 15929114, 2971657]; SPTBN2 [CA1, Cui2007, Wang; PMID 11086001, 2933395, 7621818]; TIAM1 [HPRD, KEGG; PMID 10893266]

Intercellular roles and location: intracellular

Target: ANK1
Identifier: P16157
Protein name: Ankyrin-1